Enzyme: steroid 22S-hydroxylase
EC 1.14.14.178
Class: Oxidoreductases > Acting on paired donors, with incorporation or reduction of molecular oxygen > With reduced flavin or flavoprotein as one donor, and incorporation of one atom of oxygen into the other donor
Systematic name: steroid,NADPH---hemoprotein reductase:oxygen 22S-oxidoreductase (hydroxylating)
Also called: CYP90B1 (gene name); DWF4 (gene name); steroid C-22 hydroxylase

## Reaction
  (1) a C27 steroid + O2 + [reduced NADPH---hemoprotein reductase] = a (22S)-22-hydroxy-C27 steroid + 2 H2O + [oxidized NADPH---hemoprotein reductase]
  (2) a C28 steroid + O2 + [reduced NADPH---hemoprotein reductase] = a (22S)-22-hydroxy-C28 steroid + 2 H2O + [oxidized NADPH---hemoprotein reductase]
  (3) a C29 steroid + O2 + [reduced NADPH---hemoprotein reductase] = a (22S)-22-hydroxy-C29 steroid + 2 H2O + [oxidized NADPH---hemoprotein reductase]

## Reactions in KEGG
  Campesterol + Oxygen + [Reduced NADPH---hemoprotein reductase] <=> 22alpha-Hydroxy-campesterol + [Oxidized NADPH---hemoprotein reductase] + H2O (R07445)
  Campest-4-en-3-one + Oxygen + [Reduced NADPH---hemoprotein reductase] <=> (22S)-22-Hydroxycampest-4-en-3-one + [Oxidized NADPH---hemoprotein reductase] + H2O (R07452)
  5alpha-Campestan-3-one + Oxygen + [Reduced NADPH---hemoprotein reductase] <=> 22alpha-Hydroxy-5alpha-campestan-3-one + [Oxidized NADPH---hemoprotein reductase] + H2O (R07453)
  Campestanol + Oxygen + [Reduced NADPH---hemoprotein reductase] <=> 6-Deoxocathasterone + [Oxidized NADPH---hemoprotein reductase] + H2O (R07454)

## Substrates
  C27 steroid; O2; [reduced NADPH---hemoprotein reductase]; C28 steroid; C29 steroid

## Products
  (22S)-22-hydroxy-C27 steroid; H2O; [oxidized NADPH---hemoprotein reductase]; (22S)-22-hydroxy-C28 steroid; (22S)-22-hydroxy-C29 steroid

## Pathways
  Brassinosteroid biosynthesis (map00905)
  Metabolic pathways (map01100)
  Biosynthesis of secondary metabolites (map01110)

## Comment
  This plant cytochrome P-450 (heme thiolate) enzyme participates in the biosynthesis of brassinosteroids. While in vivo substrates include C28 steroids such as campestanol, campesterol, and 6-oxocampestanol, the enzyme is able to catalyse the C-22 hydroxylation of a variety of C27, C28 and C29 steroids.

## Orthologs
  steroid 22S-hydroxylase (CYP90B, DWF4, K09587): Arabidopsis DWF4
  steroid 22S-hydroxylase (CYP724, D11, K12639): Arabidopsis CYP724A1

## History
  EC 1.14.14.178 created 2022

## References
  Asami T et al. Selective interaction of triazole derivatives with DWF4, a cytochrome P450 monooxygenase of the brassinosteroid biosynthetic pathway, correlates with brassinosteroid deficiency in planta. J Biol Chem 276:25687-91 (2001) PMID:11319239
  Choe S et al. Overexpression of DWARF4 in the brassinosteroid biosynthetic pathway results in increased vegetative growth and seed yield in Arabidopsis. Plant J 26:573-82 (2001) PMID:11489171
  Asami T et al. Triadimefon, a fungicidal triazole-type P450 inhibitor, induces brassinosteroid deficiency-like phenotypes in plants and binds to DWF4 protein in the brassinosteroid biosynthesis pathway. Biochem J 369:71-6 (2003) PMID:12350224
  Fujita S et al. Arabidopsis CYP90B1 catalyses the early C-22 hydroxylation of C27, C28 and C29 sterols. Plant J 45:765-74 (2006) PMID:16460510
  Ohnishi T et al. CYP724B2 and CYP90B3 function in the early C-22 hydroxylation steps of brassinosteroid biosynthetic pathway in tomato. Biosci Biotechnol Biochem 70:2071-80 (2006) PMID:16960392
